Organism: Homo sapiens
Source: CORUM
Cell line: HEK293T cells
Purification: coimmunoprecipitation
Reference: PMID 22291991

Subunits (3):
- ANKS1A (ankyrin repeat and sterile alpha motif domain containing 1A): Ankyrin repeat and SAM domain-containing protein 1A
- EPHA8 (EPH receptor A8): Ephrin type-A receptor 8
- RINL (Ras and Rab interactor like): Ras and Rab interactor-like protein

Complex: ANKS1A-EPHA8-RINL complex
Synonyms: ODIN-EPHA8-RINL complex
Functions: protein catabolic process
